A KEGG ortholog group

Pathways
  Ribosome (map03010)
  Coronavirus disease - COVID-19 (map05171)

Functional classification
  KEGG Orthology (KO) > Brite Hierarchies > Protein families: genetic information processing > Ribosome
  Ribosome > Ribosomal proteins > Eukaryotes > Large subunit
  Ribosomal proteins [br01610.html] > Ribosomal proteins in prokaryotes and eukaryotes

Name of this ortholog: large subunit ribosomal protein L9e
KEGG ortholog K02940
Symbol: RP-L9e, RPL9

Genes in model organisms
  Homo sapiens (human): RPL9
  Mus musculus (house mouse): Gm5451, Rpl9
  Drosophila melanogaster (fruit fly): RpL9
  Caenorhabditis elegans (nematode): rpl-9
  Saccharomyces cerevisiae (budding yeast): RPL9A, RPL9B
  Arabidopsis thaliana (thale cress): AT1G33120, PGY2, AT4G10450
  Rattus norvegicus (rat): Rpl9-ps31, Rpl9-ps30, 103690796, Rpl9l4, Rpl9l3, Rpl9l2, 103693978, Rpl9, Rpl9l1
  Danio rerio (zebrafish): rpl9, 798685
  Schizosaccharomyces pombe (fission yeast): rpl902, rpl901
  Oryza sativa japonica (Japanese rice): 4327999, OsJ_29817

Cross-references
  COG: COG0097
  GO: 0022625

References
  Odintsova TI et al. Characterization and analysis of posttranslational modifications of the human large cytoplasmic ribosomal subunit proteins by mass spectrometry and Edman sequencing. J Protein Chem 22:249-58 (2003) doi:10.1023/a:1025068419698
  Hori N et al. A new human ribosomal protein sequence, homologue of rat L9. Nucleic Acids Res 21:4395 (1993) PMID:8415001
